Reaction: NADH + (11E,13E)-icosa-11,13-dienoate = neoabietadienal + NAD(+) + H2O
Not balanced or not checked.
Compounds:
- NADH (MNXM10; chebi:57945), C21H27N7O14P2, charge -2, SMILES NC(=O)C1=CN([C@@H]2O[C@H](COP(=O)([O-])OP(=O)([O-])OC[C@H]3O[C@@H](N4C=NC5=C4N=CN=C5N)[C@H](O)[C@@H]3O)[C@@H](O)[C@H]2O)C=CC1
- (11E,13E)-icosa-11,13-dienoate (MNXM40793; metacycM:CPD-9842), C20H35O2, charge -1, SMILES CCCCCC/C=C/C=C/CCCCCCCCCC(=O)[O-]
- neoabietadienal (MNXM165010; metacycM:CPD-8711), C20H30O, charge 0, SMILES CC(C)=C1C=C2CCC3[C@](C)(CCC[C@@]3(C)C=O)[C@H]2CC1
- NAD(+) (MNXM8; chebi:57540), C21H26N7O14P2, charge -1, SMILES NC(=O)C1=CC=C[N+]([C@@H]2O[C@H](COP(=O)([O-])OP(=O)([O-])OC[C@H]3O[C@@H](N4C=NC5=C4N=CN=C5N)[C@H](O)[C@@H]3O)[C@@H](O)[C@H]2O)=C1
- H2O (WATER; mnx:WATER), H2O, charge 0, SMILES [H]O[H]

The same reaction in each source database:
- ModelSEED: H2O + NAD + 4 H+ + neoabietadienal = NADH + 11E, 13E-eicosadienoate

Names: aldehyde dehydrogenase [NAD(P)+]; ALDEHYDE-DEHYDROGENASE-NADORNOP+-RXN.c.metaexp.CPD-8711_CPD-9842_NAD_NADH; ALDH; aldehyde:NAD(P)+ oxidoreductase; aldehyde dehydrogenase [NAD(P)(+)]
EC numbers: 1.2.1.5 (aldehyde dehydrogenase [NAD(P)(+)])
Source identifiers: ModelSEED rxn36612
MetaNetX MNXR181922
